# CtsR regulon

Organism: Bacillus subtilis subsp. subtilis str. 168
Source: RegPrecise 3
Regulator type: Transcription factor
Regulation mode: repressor
Size: 8 genes in 3 operons
Method: comparative genomics reconstruction; positions are relative to the first gene's start codon

Regulated operons:
- clpP. Site: TTTGACC-(3)-ATTGACC at -69 (score 0.6). Genes: clpP (BSU34540): ATP-dependent Clp protease proteolytic subunit (EC 3.4.21.92).
- clpE. Site: AGTCAAA-(3)-GGTCAAA at -84 (score 8.4). Genes: clpE (BSU13700): ATP-dependent Clp protease (class III stress gene).
- ctsR-mcsA-mcsB-clpC-radA-yacK. Site: AGTCAAA-(3)-AGTCAAA at -38 (score 8.5). Genes: ctsR (BSU00830): Transcriptional repressor of class III stress genes, CtdR fsmily; mcsA (BSU00840): Modulator of heat shock repressor CtsR, McsA; mcsB (BSU00850): Tyrosine kinase McSB, modulator of heat shock repressor CtsR; clpC (BSU00860): class III stress response-related ATPase, AAA+ superfamily; radA (BSU00870): DNA repair protein RadA; yacK (BSU00880): DNA integrity scanning protein DisA.

Biological process: Heat shock response
Effector: Heat shock
Regulator family: CtsR
Regulator locus tag: BSU00830
Regulog: CtsR - Bacillales
